Left side:
- a 1-acyl-sn-glycero-3-phosphoethanolamine [1-acyl-sn-glycero-3-phosphoethanolamine zwitterion]: CHEBI:64381; formula C6H13NO7PR, charge 0; SMILES [1*]C(=O)OC[C@@H](O)COP(=O)([O-])OCC[NH3+]
- sn-glycerol 3-phosphocholine [choline alfoscerate]: CHEBI:16870; formula C8H20NO6P, charge 0; SMILES C[N+](C)(C)CCOP(=O)([O-])OC[C@H](O)CO
Right side:
- sn-glycero-3-phosphoethanolamine [2-ammonioethyl (2R)-2,3-dihydroxypropyl phosphate zwitterion]: CHEBI:143890; formula C5H14NO6P, charge 0; SMILES [NH3+]CCOP(=O)([O-])OC[C@H](O)CO
- a 1-acyl-sn-glycero-3-phosphocholine [1-O-acyl-sn-glycero-3-phosphocholine]: CHEBI:58168; formula C9H19NO7PR, charge 0; SMILES [1*]C(=O)OC[C@@H](O)COP(=O)([O-])OCC[N+](C)(C)C
Reaction SMILES (left to right): [1*]C(=O)OC[C@@H](O)COP(=O)([O-])OCC[NH3+].C[N+](C)(C)CCOP(=O)([O-])OC[C@H](O)CO>>[NH3+]CCOP(=O)([O-])OC[C@H](O)CO.[1*]C(=O)OC[C@@H](O)COP(=O)([O-])OCC[N+](C)(C)C
Status: preliminary, chemically balanced.

Literature: PMID:27758859

These participants make up RHEA:78187: a 1-acyl-sn-glycero-3-phosphoethanolamine + sn-glycerol 3-phosphocholine = sn-glycero-3-phosphoethanolamine + a 1-acyl-sn-glycero-3-phosphocholine
